Reaction: ATP + Tyrosine + Indolebutyric acid <-> Diphosphate + AMP + (Indol-3-yl)butanoyl-tyrosine (SABIO-RK)

Arabidopsis thaliana: Acid--amino-acid ligases (peptide synthases) (EC 6.3.2), GH3.15 (Q8GZ29). Source: Arabidopsis thaliana GH3.15 acyl acid amido synthetase has a highly specific substrate preference for the auxin precursor indole-3-butyric acid (PMID 29462792).
  - ATP + Indolebutyric acid + Tyrosine => Diphosphate + AMP + (Indol-3-yl)butanoyl-tyrosine; cofactor Mg2+; rate law Michaelis-Menten; recombinant; kcat/Km(Tyrosine) 22 M^-1 s^-1, kcat 0.4167 ± 0.01 s^-1, Km(Tyrosine) 0.0186 ± 0.00305 M, concentration(ATP) 0.001 M, concentration(Tyrosine) 0 to 0.01 M, concentration(Indolebutyric acid) 0.01 M, concentration(Mg2+) 0.003 M, concentration(unknown compound) 0.05 mg/ml